# hsa-let-7b-5p

Organism: Homo sapiens
Source: DIANA-TarBase

Experimentally supported targets (547):
KHSRP, BRAF, PABPC1, RGS17, MT-CO1, UBE2G2, CDK13, TAF5L, TPP2, HTT, STAMBP, PEX11B, STK40, DDX6, FCHO2, BPTF, HMGCS1, SH3TC1, ZNF148, MT-ATP8, DPH3, MT-ND1, INSR, P4HA2, PTGS2,
FSTL1, NHLRC3, PTGES2, ZNF317, REV3L, NDUFA10, SLC43A3, FARP2, SNRNP200, PFKFB3, MT-CO2, TMPRSS2, BIRC3, DUSP1, DHTKD1, MAVS, GPR63, KLHL42, WDR81, RALY, SFSWAP, DDX18, FUCA1, EYA3, ATP8B3,
ZDHHC6, RNF167, PDS5A, ALDOA, WASF2, HNRNPL, SLC29A1, DICER1, RB1CC1, RNF44, EIF4E2, CNKSR3, DLGAP4, CLINT1, FNIP2, RAP1GDS1, CCDC71L, FADS3, IPO11, CHST3, ELK4, PARP1, INPP5F, PIGM, EIF2AK4,
SENP5, GAPDH, CLUH, QARS1, RRM2, PLD3, CPEB4, DYNC1H1, ATP13A3, MSH6, GPD2, HIVEP2, TSC1, RAB3GAP2, IGF2BP1, ZNF852, FAR1, SEMA4C, ZNF644, FTO, BORCS8, PTPN6, JAK1, GLS, BRWD1,
ANP32E, PHLDB2, RUFY3, MTSS2, DST, RBMS2, MCM3AP, RNFT1, CUL2, NR4A1, FAM13A, CTPS2, PDPR, PIGT, LEPROTL1, NBEAL2, GLB1, RPUSD3, ANTXR1, ABCF1, SLC35F1, WIPI1, GBF1, PREX1, FBN1,
ERCC6, WDR48, NME4, MEAK7, COPB2, HMGA2, SERPINA3, PEDS1-UBE2V1, IKZF2, CISH, FAM43A, HCFC1, SOX13, CPD, UAP1, SMC1A, MTUS1, WDCP, NAA30, SERINC3, RDX, RPL12, IRF2BP2, COL1A1, SLCO5A1,
MAGI2, LY6K, IFI44L, YPEL5, ATG16L1, GPATCH8, ZER1, SHLD2, IGDCC4, HOOK1, ARHGEF7, CNTRL, FANCM, MYCBP, TGOLN2, USP47, RIMKLA, ACTR3, LIMD1, RIMOC1, TPR, RNF111, SLC41A2, DELE1, CCDC71,
ZNF217, FBXO11, LEPROT, POLR3D, ZFHX2, SIK1, KIF5C, RNF217, VPS54, YWHAE, IPO7, RBPJ, EIF2AK1, UBE2K, DIP2B, ARID3A, NAP1L1, MTMR12, SLC30A7, DUSP5, CCNB1, ZNF451, KMT2D, ZNF516, FKBP3,
TRIM32, FNDC3A, DUSP4, SERPINH1, BACH1, COL15A1, GLRX5, SLC5A6, EHMT1, IGF1R, CCND2, SYNJ2, LIMD2, ARHGAP28, FOXN2, TNFAIP1, PSMB2, MARS2, CREM, SERTAD2, NCOR1, CNOT7, MAP3K1, MT-ND2, ATP2A2,
PARD3, HMGB1, GOLT1B, LRP1, FBXO22, ROGDI, PLCB4, TSPAN3, DDX17, CBL, TRIB1, IRGQ, ILRUN, SMARCC1, CELSR3, FOXP1, CNOT1, COL4A2, RBM19, TRAK1, DAXX, FHIP2A, NOMO3, SNRPA, ZNF473,
NFAT5, PLAGL2, MED6, ELL2, PRDM2, MAP3K2, NLK, BNIP3L, MYCBP2, ABCA2, CRY2, ZNF792, GMFB, TNFSF10, KLF10, HAPSTR1, MCM4, IL6R, ZFR, NUP153, RFTN1, GEMIN4, GNG5, MT-CO3, VPS13C,
RHOBTB3, NXF1, ERO1A, OXA1L, RBPMS, SUMO2, THBS1, CNOT11, GARS1, GNS, ACBD5, RANBP2, TNFSF9, BBX, VEZT, PXT1, PRMT2IP, ARID1B, BAZ1B, NCKAP5L, RC3H2, MIEF1, AGO1, LDB2, FZD2,
RAB11FIP2, TTI1, STK4, EEF2, ITGAV, UNC5B, RHOB, LRGUK, S100PBP, XRN1, PNKD, MT-ATP6, XPO1, MUC16, MELTF, ADRM1, AP3M1, PRKAB2, BMP7, PUM1, CCL7, PPP2R5E, IFITM10, CCND1, ENSG00000255103,
AEN, GATM, PLEKHA8, PPP2CB, C5orf15, AHCYL1, XPR1, DUSP2, LRBA, PKD1, ALOX5, PCDHAC2, FZD3, CRYBG3, CXXC5, WNK1, HIPK2, LPGAT1, FAM222B, YOD1, ZNF121, MIB1, SRCAP, EPG5, GPHN,
SLC37A4, TAB2, CTD-2368P22.1, DDHD1, LRATD2, AKR1A1, MAPK6, LRIG3, MYO1E, TERF2IP, MBD6, YTHDC2, NIPA1, MAP2K4, CEP290, ATP6V1C1, PRKAA1, SRGN, TTC17, NARF, MDM4, BRPF3, EDEM3, CALU, PPP4C,
JAM3, RPL18A, PDCD4, RBMS1, GGA3, ATP6V1G1, ZBTB32, ACVR1C, NUP58, UBR2, ZNF691, TUT4, USP10, NT5C2, TUBA1B, MACC1, TXNL4A, PAPOLA, NEK9, ZFYVE26, ABCC8, TSEN15, MOB1A, TNPO1, SLC19A2,
ATP6V1F, H2BC8, ZFHX4, DROSHA, PATL1, CKAP4, SOX5, MT-ND4, GTF2B, FBXO6, UBASH3B, SF3B1, PLAGL1, TIA1, SLC4A5, PCGF3, IGF2BP2, MOB1B, BAZ1A, SOBP, IBA57, XKR7, DPF2, CTR9, NPAT,
SMG1, RNF20, EML1, CTSA, WSB1, RPAP1, MED13L, NDUFV3, RIC1, CREB3L2, PLEC, HOMER2, KDM6B, PRDM4, PPP1R15B, IRS2, MED12, UBE2D3, MTUS2, H1-10, VGLL3, COQ10B, BRMS1L, SYT16, NEMP1,
OSGEPL1, TRRAP, HIF1AN, TRIM25, WDR37, TBC1D9, PPP2R5D, ABT1, ESD, MAPKAP1, PRDM5, CYSTM1, PPP1CA, KIF2A, FIGN, TRAPPC1, CACNG8, PIEZO2, ZSWIM6, CD80, SEC16A, TNRC6A, PBX3, TALDO1, PTTG1,
LCOR, MT-ND4L, EMSY, SKIL, LARP1, CBX5, TSPYL1, MED19, NCOR2, HUWE1, H2AZ2, SLC25A13, ITSN2, STX3, PCM1, KPNA2, FLCN, ZBTB5, B4GAT1, QNG1, TET3, TNFRSF11A, MT-ND5, CLDN12, TTLL11,
KMT2B, ZFP36, CASP8AP2, EIF3D, TGFBR3, ACTB, OXSR1, MTMR14, SUPT16H, SYNCRIP, SP1, KDM6A, CYTH3, MLLT10, PHF19, ADAM9, HSP90B1, CKAP2, PPP2CA, TSC22D3, HOXA9, CDKN1A, YAP1, NNT, DCP2,
COIL, SC5D, KLF12, NAA20, SMARCA4, STARD13, FBXL5, EIF4EBP2, CCNJ, SLC35D2, TIAM1, TENT2, MTMR9, KPNA5, TSC22D2, SLC16A3, CDV3, BMP5, GPR137C, CBX6, PDHX, MAML3
